Mitotane
Gallus gallus, Comparative Toxicogenomics Database, MeSH D008939

Interactions in context:
- Mitotane inhibits the reaction [[6-fluorotestosterone co-treated with Norgestrel] binds to and results in increased activity of AR protein] (PMID 33049310)
- [DDT co-treated with o,p'-DDT co-treated with Mitotane co-treated with Dichlorodiphenyldichloroethane co-treated with Dichlorodiphenyl Dichloroethylene] results in decreased expression of AVBD1 mRNA (PMID 30307967)
- [DDT co-treated with o,p'-DDT co-treated with Mitotane co-treated with Dichlorodiphenyldichloroethane co-treated with Dichlorodiphenyl Dichloroethylene] results in decreased expression of AVBD6 mRNA (PMID 30307967)
- [DDT co-treated with o,p'-DDT co-treated with Mitotane co-treated with Dichlorodiphenyldichloroethane co-treated with Dichlorodiphenyl Dichloroethylene] results in decreased expression of AVBD7 mRNA (PMID 30307967)
- [DDT co-treated with o,p'-DDT co-treated with Mitotane co-treated with Dichlorodiphenyldichloroethane co-treated with Dichlorodiphenyl Dichloroethylene] results in increased expression of CYP17A1 mRNA (PMID 30307967)
- [DDT co-treated with o,p'-DDT co-treated with Mitotane co-treated with Dichlorodiphenyldichloroethane co-treated with Dichlorodiphenyl Dichloroethylene] results in decreased expression of DEFB4A mRNA (PMID 30307967)
- [DDT co-treated with o,p'-DDT co-treated with Mitotane co-treated with Dichlorodiphenyldichloroethane co-treated with Dichlorodiphenyl Dichloroethylene] results in increased expression of ELOVL2 mRNA (PMID 30307967)
- Mitotane binds to and results in increased activity of ESR1 protein (PMID 33049310)
- [DDT co-treated with o,p'-DDT co-treated with Mitotane co-treated with Dichlorodiphenyldichloroethane co-treated with Dichlorodiphenyl Dichloroethylene] results in increased expression of SQLE mRNA (PMID 30307967)
